Curated chemical-gene interactions, Comparative Toxicogenomics Database
Organism: Marthasterias glacialis

Effects on cell and tissue processes:
- the compound results in increased oocyte maturation, in Oocytes (PMID 6094288)

Compound: 12-Hydroxy-5,8,10,14-eicosatetraenoic Acid (MeSH D019377)
